Candidate Homo sapiens genes, from OCR of the figure and alias matching: NIT1, NIT2, SDHB, SDHA, NUDT15, NADK, NAXE, ENPP3, UPB1, 7491, SIRT2, NAMPT

Caption: Knockout of StNADC has devastating effects on NAD synthesis and activates plant senescence and tuberization pathways. (A) Co-expression network of key genes in the NAD pathway. Pearson’s correlation coefficient values were calculated for each gene. The strength of the connection is represented by the size of the circle. (B) The metabolites related to StNADC in cr2–11 and the wild type at Day 15 and Day 30 after propagation. **** p < 0.0001, *** p < 0.001, ** p < 0.01 (C) A simplified representation of the NAD biosynthetic pathway. The square heat map represents the transcriptional data related to NAD metabolism in transgenic (cr2–11) and WT plants. The normalized gene expression values [log2(FPKM+1)] were used to plot the heat maps
Paper: Natural Variation of StNADC Regulates Plant Senescence in Tetraploid Potatoes (Solanum tuberosum L.). Jiaojiao Zhang, et al. Int J Mol Sci. 2025 May;26(9). PMC12072370, F4
Pathway figure: Knockout of StNADC has devastating effects on NAD synthesis and activates plant senescence and tuberization pathways
